Chemical diversity of post-PKS assembly modifications in the chaetoviridin biosynthetic pathway
Combinatorial Generation of Chemical Diversity by Redox Enzymes in Chaetoviridin Biosynthesis. Michio Sato, et al. Org Lett. ;18(6):1446-1449. PMC4903021, F1

Chemical diversity of post-PKS assembly modifications in the chaetoviridin biosynthetic pathway. Proposed biosynthesis of chaetoviridin A (4), 4'-epi-N-2-hydroxyethyl-azachaetoviridin A (7), chaetomugilin U (11) and chaetomugilin A (12). Domain abbreviations: ketosynthase (KS), malonyl-CoA:acyl carrier protein acyltransferase (MAT), dehydratase (DH), methyltransferase (MT), enoyl reductase (ER), ketoreductase (KR), acyl carrier protein (ACP), starter-unit:ACP-transacylase (SAT), product template (PT) and reductive (R) domain.
